Curated chemical-gene interactions, Comparative Toxicogenomics Database
Organism: Canis lupus familiaris

Effects on cell and tissue processes:
- [the compound results in decreased import into cell] which results in decreased import of Oxaliplatin, in Madin Darby Canine Kidney Cells (PMID 34252480)

Compound: tetrahydropalmatine (MeSH C014215)
